# TCA cycle

Organism: Pseudomonas aeruginosa PAO1
Source: PAMDB

## Proteins
3-isopropylmalate dehydratase large subunit (leuC, PA3121); Isocitrate dehydrogenase [NADP] (icd, PA2623); Succinyl-CoA ligase [ADP-forming] subunit beta (sucC, PA1588)

## Metabolites
L-Malic acid; Adenosine diphosphate; Coenzyme A; Phosphate; NADH; D-threo-Isocitric acid; Carbon dioxide; Oxoglutaric acid; Ubiquinone-1; Water; NADP; NADPH; Oxalacetic acid; Hydroquinone; Succinic acid; Quinone; Hydrogen Ion; Adenosine triphosphate; cis-Aconitic acid; Citric acid; NAD; Succinyl-CoA; Fumaric acid; Acetyl-CoA

## Reactions of these enzymes among the pathway's metabolites
1. Succinyl-CoA + Adenosine diphosphate + Phosphate + ADP => Adenosine triphosphate + Coenzyme A + Succinic acid; enzyme: Succinyl-CoA ligase [ADP-forming] subunit beta (sucC)